SNR47 (SGD:S000006507)
Organism: Saccharomyces cerevisiae S288C
Type: Gene Ontology causal activity model

Annotated activities:
- SNR47 acts in rRNA methylation [PMID 10024243]
- SNR47 has rRNA 2'-O-ribose methylation guide activity [PMID 10024243]
Other statements:
- SNR47 (located in nucleolus) [PMID 10024243]
- SNR47 (part of box C/D methylation guide snoRNP complex) [PMID 10024243]